TLR9: pathway-derived functional interactions
Reactome functional interaction network. Organism: Homo sapiens.

TLR9 acts on [activation, same complex, shared input] TRAF6.
TLR9 acts on [catalysis, shared input] UBE2N, UBE2V1.
TLR9 inhibits (-) and is acted on by [activation, inhibition] EEA1.
TLR9 is acted on by [activation] RBSN.
TLR9 is acted on by [catalysis] CTSB, CTSK, CTSL, CTSS, LGMN.
TLR9 is acted on by [expression control] GATA2.
TLR9 is functionally linked, without direction, to [same complex, shared input] CNPY3, HSP90B1, IRAK1, IRAK2, IRAK4, IRF7, MYD88, PIK3C3, PIK3R4, UNC93B1.
TLR9 is functionally linked, without direction, to [shared input] TLR7.